MNXR161598: Phospholipid: diacylglycerol acyltransferase (14:0/20:5(5Z,8Z,11Z,14Z,17Z)/20:4(5Z,8Z,11Z,14Z))

Reaction: 1,2-Diacyl-sn-glycerol(14:0/20:5(5Z,8Z,11Z,14Z,17Z)) (MNXM1091508) + Phosphatidylcholine(16:1(9Z)/20:4(5Z,8Z,11Z,14Z)) (MNXM1093743) = 1-16:1(9Z)-2-lysophosphatidylcholine (MNXM1091650) + Triacylglycerol (14:0/20:5(5Z,8Z,11Z,14Z,17Z)/20:4(5Z,8Z,11Z,14Z)) (MNXM1094168)
Not balanced or not checked.

The same reaction in each source database:
- BiGG PLDAGAT_MYRS_EPA_ARA_PC_3_c (Phospholipid: diacylglycerol acyltransferase (14:0/20:5(5Z,8Z,11Z,14Z,17Z)/20:4(5Z,8Z,11Z,14Z))): 1-16:1(9Z)-2-lysophosphatidylcholine + Triacylglycerol (14:0/20:5(5Z,8Z,11Z,14Z,17Z)/20:4(5Z,8Z,11Z,14Z)) = 1,2-Diacyl-sn-glycerol(14:0/20:5(5Z,8Z,11Z,14Z,17Z)) + Phosphatidylcholine(16:1(9Z)/20:4(5Z,8Z,11Z,14Z))
